diterpene glucoside (cpd23588) in ModelSEED biochemistry

formula C32H52O9, charge 0, mass 694.0; SMILES C=CC(C)(C)OC[C@H]1O[C@H](O[C@@H]2C3=C(C(C)C)C[C@H](O)[C@]3(C)/C=C3/[C@@H](COC)CC[C@H]3[C@@H](C)[C@H]2O)[C@H](O)[C@@H](O)[C@@H]1O; InChIKey FEQSXXYJWMCXJX-FMYGVZKHSA-N

Synonyms: fuscicoccin J; fusicoccin J

MetaCyc CPD-12804

Formed in:
- Fusicocca-2,10(14)-diene => diterpene glucoside (rxn22170)
- DMAPP + fusicoccin P <=> PPi + diterpene glucoside (rxn44427)
Consumed in:
- diterpene glucoside => diterpene glycoside (rxn22184)